# Squamous cell carcinoma of lip
Organism: Homo sapiens
Source: DisGeNet, disease

Members (3):
ING1, PTEN, TNFRSF10B